Sealing of the nuclear envelope (NE) by ESCRT-III

Organism: Homo sapiens
Source: Reactome R-HSA-9668328

Part of: Nuclear Envelope (NE) Reassembly

During telophase, the double membrane of the reforming NE, which is derived from fenestrated sheets and tubules of the mitotic ER, is sealed to reestablish the nucleocytoplasmic permeability barrier (reviewed by Otsuka and Ellenberg 2018). Some of the holes in the reforming nuclear envelope close around forming nuclear pore complexes (NPCs) (reviewed by Otsuka and Ellenberg 2018). Other fenestrations are sealed by the formation of filamentous ESCRT-III assemblies and their disassembly by the AAA+ ATPase VPS4 (VPS4A/VPS4B) (reviewed by Schoneberg et al. 2017). The ESCRT-III/VPS4 machinery has a general role in “reverse topology” membrane scission (i.e., involving the fusion of cytoplasmic membrane surfaces (reviewed by Schoneberg et al. 2017). In concert with these events, microtubules connected to the kinetochore and to other chromosomal regions are severed (reviewed by Schoneberg et al. 2017).
Evidence (PubMed): 27703243, 29119545

Steps in order:

Step 1: CHMP7 binds LEMD2
The ESCRT-III subunit CHMP7 binds LEMD2 (LEM2) at holes in the reforming nuclear envelope that are juxtaposed to the chromatin surface (Vietri et al 2015, Gu et al 2017).
Reaction: CHMP7 [cytosol] + LEMD2 [nuclear envelope] -> LEMD2:CHMP7 [nuclear envelope]
Where:
  LEMD2:CHMP7 = complex of CHMP7, LEMD2
Evidence (PubMed): 28242692, 26040712
Followed by: step 2

Step 2: CHMP7 binds CHMP4B, which recruits other subunits of the ESCRT-III complex
CHMP7 promotes the assembly of other ESCRT-III subunits at nuclear envelope fenestrations. It first binds CHMP4B, which in turn causes recruitment and assembly of other ESCRTIII subunits including CHMP2A, CHMP4A, CHMP3 and IST1 (Olmos et al. 2015, Vietri et al. 2015, Gu et al. 2017).
Reaction: CHMP4B [cytosol] + IST1 [cytosol] + CHMP4A [cytosol] + CHMP2A [cytosol] + LEMD2:CHMP7 [nuclear envelope] + CHMP4C [cytosol] + CHMP3 [cytosol] + CHMP2B [cytosol] + CHMP6 [cytosol] -> LEMD2:ESCRT-III:IST1 [nuclear envelope]
Where:
  LEMD2:ESCRT-III:IST1 = complex of IST1, ESCRT-III, LEMD2
  ESCRT-III = complex of CHMP4, CHMP7, CHMP2, CHMP3, CHMP6
  CHMP4 = any of CHMP4A, CHMP4B, CHMP4C
  CHMP2 = any of CHMP2A, CHMP2B
Evidence (PubMed): 28242692, 26040712, 26040713
Followed by: step 3

Step 3: CHMP7 binds CC2D1B
CHMP7 binding to CC2D1B temporally coordinates ESCRT-III assembly/disassembly with the microtubule severing activity of spastin (SPAST) (Ventimiglia et al. 2018).
Reaction: LEMD2:ESCRT-III:IST1 + CC2D1B -> LEM2D:ESCRT-III:IST1:CC2D1B
Compartment: nuclear envelope
Where:
  LEM2D:ESCRT-III:IST1:CC2D1B = complex of LEMD2:ESCRT-III:IST1, CC2D1B
Evidence (PubMed): 30513301
Followed by: step 4

Step 4: SPAST (spastin) binds the IST1 subunit of ESCRT-III at the sites of microtubule attachment to chromatin
Spastin (SPAST), an AAA+ ATPase that severs microtubules attached to the chromosome surfaces, binds the ESCRT-III subunit IST1 (Vietri et al. 2015).
Reaction: SPAST [cytosol] + LEM2D:ESCRT-III:IST1:CC2D1B [nuclear envelope] -> LEM2D:ESCRT-III:IST1:CC2D1B:SPAST [nuclear envelope]
Where:
  LEM2D:ESCRT-III:IST1:CC2D1B:SPAST = complex of SPAST, LEM2D:ESCRT-III:IST1:CC2D1B
Evidence (PubMed): 26040712
Followed by: step 6, step 5

Step 5: SPAST (spastin) mediates the severing of microtubules at chromosome attachment sites
The AAA+ ATPase activity of spastin (SPAST) removes attached microtubules from chromosomes, allowing formation of a sealed nuclear envelope (Vietri et al. 2015, Ventimiglia et al. 2018).
Reaction: H2O + ATP + Microtubule -> ADP + Pi + 13 alpha-beta tubulin dimer
Compartment: cytosol
Enzyme or catalyst: LEM2D:ESCRT-III:IST1:CC2D1B:SPAST [nuclear envelope], microtubule severing ATPase activity (active unit: SPAST) (EC 5.6.1.1)
Where:
  Microtubule = complex of 13 Microtubule protofilament
  alpha-beta tubulin dimer = complex of beta-tubulin:GDP, alpha-tubulin:GTP
  beta-tubulin:GDP = complex of beta-tubulin, GDP
  beta-tubulin = any of TUBB3, TUBB4A, TUBB4B, TUBB2A, TUBB1, TUBB2B, TUBB6, TUBB8, Tubulin beta-8 chain-like protein (TUBB8B)
  alpha-tubulin:GTP = complex of alpha-tubulin, GTP
  alpha-tubulin = any of TUBA1A, TUBA1B, TUBA1C, TUBA3C/3D, TUBA3E, TUBA4A, TUBA4B, TUBA8, TUBAL3
  TUBA3C/3D = any of TUBA3C, TUBA3D
Evidence (PubMed): 30513301, 26040712
Followed by: step 6

Step 6: VPS4 binds ESCRT-III assemblies at nuclear envelope (NE) fenestrations
VPS4 binds the ESCRT-III complex assembled at nuclear envelope fenestrations, in part by binding CHMP2A (Vietri et al. 2015).
Reaction: LEM2D:ESCRT-III:IST1:CC2D1B:SPAST [nuclear envelope] + VPS4A [cytosol] -> LEM2D:ESCRT-III:IST1:CC2D1B:SPAST:VPS4A [nuclear envelope]
Where:
  LEM2D:ESCRT-III:IST1:CC2D1B:SPAST:VPS4A = complex of LEM2D:ESCRT-III:IST1:CC2D1B:SPAST, VPS4A
Evidence (PubMed): 26040712
Followed by: step 7

Step 7: VPS4 mediates disassembly of ESCRTIII subunits to promote sealing of holes in the nuclear envelope
The AAA+ ATPase action of VPS4 causes reorganization/disassembly of ESCRT-III filaments, which leads to membrane fusion and sealing of nuclear envelope holes (Vietri et al. 2015).
Reaction: LEM2D:ESCRT-III:IST1:CC2D1B:SPAST:VPS4A [nuclear envelope] + H2O [cytosol] + ATP [cytosol] -> CHMP4B [cytosol] + IST1 [cytosol] + CHMP7 [cytosol] + CHMP2A [cytosol] + SPAST [cytosol] + Pi [cytosol] + CHMP3 [cytosol] + H+ [cytosol] + CHMP2B [cytosol] + CC2D1B [nuclear envelope] + CHMP6 [cytosol] + CHMP4A [cytosol] + ADP [cytosol] + CHMP4C [cytosol] + VPS4A [cytosol] + LEMD2 [nuclear envelope]
Enzyme or catalyst: LEM2D:ESCRT-III:IST1:CC2D1B:SPAST:VPS4A [nuclear envelope], ATP hydrolysis activity (active unit: VPS4A) (EC 3.6.1.3)
Evidence (PubMed): 26040712

Participating genes (32): CC2D1B, CHMP2A, CHMP2B, CHMP3, CHMP4A, CHMP4B, CHMP4C, CHMP6, CHMP7, IST1, LEMD2, SPAST, TUBA1A, TUBA1B, TUBA1C, TUBA3C, TUBA3D, TUBA3E, TUBA4A, TUBA4B, TUBA8, TUBAL3, TUBB1, TUBB2A, TUBB2B, TUBB3, TUBB4A, TUBB4B, TUBB6, TUBB8, TUBB8B, VPS4A